Caption: 肝癌标志物通路图[]Liver cancer marker pathway map[]
Paper: 人工智能助力检验医学发展. , et al. Nan Fang Yi Ke Da Xue Xue Bao. 2020 Feb 20;40(2):287-296，封三. PMC7086124, F5
Pathway figure: 肝癌标志物通路图Liver cancer marker pathway map
